Left side:
- 2-oxobutanoate: CHEBI:16763; formula C4H5O3, charge -1; SMILES CCC(=O)C(=O)[O-]
- L-kynurenine [L-kynurenine zwitterion]: CHEBI:57959; formula C10H12N2O3, charge 0; SMILES Nc1ccccc1C(=O)C[C@H]([NH3+])C(=O)[O-]
Right side:
- 4-(2-aminophenyl)-2,4-dioxobutanoate: CHEBI:58147; formula C10H8NO4, charge -1; SMILES Nc1ccccc1C(=O)CC(=O)C(=O)[O-]
- (2S)-2-aminobutanoate [L-α-aminobutyrate zwitterion]: CHEBI:74359; formula C4H9NO2, charge 0; SMILES CC[C@H]([NH3+])C(=O)[O-]
Reaction SMILES (left to right): CCC(=O)C(=O)[O-].NC1=CC=CC=C1C(=O)C[C@H]([NH3+])C(=O)[O-]>>NC1=C(C(=O)CC(=O)C(=O)[O-])C=CC=C1.CC[C@H]([NH3+])C(=O)[O-]
Status: approved, chemically balanced.

Literature: PMID:12220660, PMID:7493966, PMID:15556614

These participants make up RHEA:66048: 2-oxobutanoate + L-kynurenine = 4-(2-aminophenyl)-2,4-dioxobutanoate + (2S)-2-aminobutanoate
Comment: RHEA:66048 part of RHEA:66044
